iSBO_1134: Oxidative Phosphorylation
Organism: Shigella boydii Sb227
40 reactions and 62 genes.

1. Cytochrome oxidase bd (ubiquinol-8: 2 protons) (periplasm)
   2 H+ [cytosol] + 0.5 O2 [cytosol] + Ubiquinol-8 [cytosol] => H2O [cytosol] + 2 H+ [periplasm] + Ubiquinone-8 [cytosol]
   Genes: appC and appB

2. Cytochrome oxidase bo3 (ubiquinol-8: 4 protons) (periplasm)
   4 H+ [cytosol] + 0.5 O2 [cytosol] + Ubiquinol-8 [cytosol] => H2O [cytosol] + 4 H+ [periplasm] + Ubiquinone-8 [cytosol]
   Genes: cyoD and cyoC and cyoB and cyoA

3. Formate dehydrogenase (quinone-8) (periplasm)
   Formate [periplasm] + 2 H+ [cytosol] + Ubiquinone-8 [cytosol] => CO2 [periplasm] + H+ [periplasm] + Ubiquinol-8 [cytosol]
   Genes: (fdoI and fdoH and fdnG) or (fdnG and fdnH and fdnI)

4. Glycerol-3-phosphate dehydrogenase (ubiquinone-8)
   Glycerol 3-phosphate + Ubiquinone-8 => Dihydroxyacetone phosphate + Ubiquinol-8  (cytosol)
   Genes: (glpA and glpB and glpC) or glpD

5. Glucose dehydrogenase (ubiquinone-8 as acceptor) (periplasm)
   D-Glucose [periplasm] + H2O [periplasm] + Ubiquinone-8 [cytosol] => D-Gluconate [periplasm] + H+ [periplasm] + Ubiquinol-8 [cytosol]
   Genes: gcd or yliI

6. L-Lactate dehydrogenase (ubiquinone), EC 1.1.2.3
   L-Lactate + Ubiquinone-8 => Pyruvate + Ubiquinol-8  (cytosol)
   Genes: lldD

7. Pyruvate oxidase
   H2O + Pyruvate + Ubiquinone-8 => Acetate + CO2 + Ubiquinol-8  (cytosol)
   Genes: poxB

8. D-lactate dehydrogenase
   D-Lactate + Ubiquinone-8 => Pyruvate + Ubiquinol-8  (cytosol)
   Genes: dld

9. NADH dehydrogenase (ubiquinone-8 )
   H+ + Nicotinamide adenine dinucleotide - reduced + Ubiquinone-8 => Nicotinamide adenine dinucleotide + Ubiquinol-8  (cytosol)
   Genes: ndh

10. NADPH Quinone Reductase (Ubiquinone-8)
   H+ + Nicotinamide adenine dinucleotide phosphate - reduced + Ubiquinone-8 => Nicotinamide adenine dinucleotide phosphate + Ubiquinol-8  (cytosol)
   Genes: mdaB

11. NAD transhydrogenase, EC 1.6.1.3, 1.6.1.2, 1.6.1.1
   Nicotinamide adenine dinucleotide + Nicotinamide adenine dinucleotide phosphate - reduced => Nicotinamide adenine dinucleotide - reduced + Nicotinamide adenine dinucleotide phosphate  (cytosol)
   Genes: udhA or (pntB and pntA)

12. NADH dehydrogenase (ubiquinone-8 & 3 protons) (periplasm), EC 1.6.5.3
   4 H+ [cytosol] + Nicotinamide adenine dinucleotide - reduced [cytosol] + Ubiquinone-8 [cytosol] => 3 H+ [periplasm] + Nicotinamide adenine dinucleotide [cytosol] + Ubiquinol-8 [cytosol]
   Genes: nuoN and nuoM and nuoL and nuoK and nuoJ and nuoI and nuoH and nuoG and nuoF and nuoE and nuoC and nuoB and nuoA

13. Hydrogenase (ubiquinone-8: 2 protons) (periplasm)
   Hydrogen [cytosol] + 2 H+ [cytosol] + Ubiquinone-8 [cytosol] => 2 H+ [periplasm] + Ubiquinol-8 [cytosol]
   Genes: (hyaA and hyaB and hyaC) or (hybC and hybB and hybA and SBO_2866)

14. Nitrate reductase (Ubiquinol-8) (periplasm)
   2 H+ [cytosol] + Nitrate [cytosol] + Ubiquinol-8 [cytosol] => H2O [cytosol] + 2 H+ [periplasm] + Nitrite [cytosol] + Ubiquinone-8 [cytosol]
   Genes: narG and narH and narJ and narI

15. Nitrite Reductase (NADH), EC 1.7.1.4, 1.7.1.15
   5 H+ + 3 Nicotinamide adenine dinucleotide - reduced + Nitrite => 2 H2O + 3 Nicotinamide adenine dinucleotide + Ammonium  (cytosol)
   Genes: nirB and nirD

16. Polyphosphate kinase
   ATP + Diphosphate <=> ADP + Inorganic triphosphate  (cytosol)
   Genes: ppk

17. Polyphosphate kinase
   ATP + Phosphate <=> ADP + Diphosphate  (cytosol)
   Genes: ppk

18. Quinol monooxygenase (Ubiquinol-8)
   2 O2 + Ubiquinol-8 => 2 H+ + 2 Superoxide anion + Ubiquinone-8  (cytosol)
   Genes: ygiN

19. NAD(P) transhydrogenase (periplasm), EC 1.6.1.1
   2 H+ [periplasm] + Nicotinamide adenine dinucleotide - reduced [cytosol] + Nicotinamide adenine dinucleotide phosphate [cytosol] => 2 H+ [cytosol] + Nicotinamide adenine dinucleotide [cytosol] + Nicotinamide adenine dinucleotide phosphate - reduced [cytosol]
   Genes: pntB and pntA

20. Succinate dehydrogenase (irreversible)
   Ubiquinone-8 + Succinate => Fumarate + Ubiquinol-8  (cytosol)
   Genes: sdhC and sdhD and sdhA and sdhB

21. Thioredoxin reductase (NADPH), EC 1.8.1.9, 1.6.4.5
   H+ + Nicotinamide adenine dinucleotide phosphate - reduced + Oxidized thioredoxin => Nicotinamide adenine dinucleotide phosphate + Reduced thioredoxin  (cytosol)
   Genes: (trxA and trxB) or (trxB and trxC)

22. Cytochrome oxidase bd (menaquinol-8: 2 protons) (periplasm)
   2 H+ [cytosol] + Menaquinol 8 [cytosol] + 0.5 O2 [cytosol] => H2O [cytosol] + 2 H+ [periplasm] + Menaquinone 8 [cytosol]
   Genes: appC and appB

23. Formate Dehydrogenase (menaquinone-8) (periplasm)
   Formate [periplasm] + 2 H+ [cytosol] + Menaquinone 8 [cytosol] => CO2 [periplasm] + H+ [periplasm] + Menaquinol 8 [cytosol]
   Genes: (fdnG and fdnH and fdnI) or (fdoI and fdoH and fdnG)

24. Dimethyl sulfoxide reductase (Menaquinol 8) (periplasm)
   Dimethyl sulfoxide [periplasm] + Menaquinol 8 [cytosol] => Dimethyl sulfide [periplasm] + H2O [periplasm] + Menaquinone 8 [cytosol]
   Genes: torZ and torY

25. Glycerol-3-phosphate dehydrogenase (menaquinone-8)
   Glycerol 3-phosphate + Menaquinone 8 => Dihydroxyacetone phosphate + Menaquinol 8  (cytosol)
   Genes: glpA and glpB and glpC

26. Nitrate reductase (Menaquinol-8) (periplasm)
   2 H+ [cytosol] + Menaquinol 8 [cytosol] + Nitrate [cytosol] => H2O [cytosol] + 2 H+ [periplasm] + Menaquinone 8 [cytosol] + Nitrite [cytosol]
   Genes: narG and narH and narJ and narI

27. L-Lactate dehydrogenase (menaquinone), EC 1.1.2.3
   L-Lactate + Menaquinone 8 => Menaquinol 8 + Pyruvate  (cytosol)
   Genes: lldD

28. Quinol monooxygenase (menaquinol 8)
   Menaquinol 8 + 2 O2 => 2 H+ + Menaquinone 8 + 2 Superoxide anion  (cytosol)
   Genes: ygiN

29. NADH dehydrogenase (menaquinone-8 & 3 protons) (periplasm), EC 1.6.5.3
   4 H+ [cytosol] + Menaquinone 8 [cytosol] + Nicotinamide adenine dinucleotide - reduced [cytosol] => 3 H+ [periplasm] + Menaquinol 8 [cytosol] + Nicotinamide adenine dinucleotide [cytosol]
   Genes: nuoN and nuoM and nuoL and nuoK and nuoJ and nuoI and nuoH and nuoG and nuoF and nuoE and nuoC and nuoB and nuoA

30. Trimethylamine N-oxide reductase (menaquinol 8) (periplasm)
   H+ [periplasm] + Menaquinol 8 [cytosol] + Trimethylamine N-oxide [periplasm] => H2O [periplasm] + Menaquinone 8 [cytosol] + Trimethylamine [periplasm]
   Genes: torZ and torY

31. NADPH Quinone Reductase (Menaquinone-8)
   H+ + Menaquinone 8 + Nicotinamide adenine dinucleotide phosphate - reduced => Menaquinol 8 + Nicotinamide adenine dinucleotide phosphate  (cytosol)
   Genes: mdaB

32. NADH dehydrogenase (menaquinone-8 & 0 protons)
   H+ + Menaquinone 8 + Nicotinamide adenine dinucleotide - reduced => Menaquinol 8 + Nicotinamide adenine dinucleotide  (cytosol)
   Genes: ndh

33. Hydrogenase (menaquinone8: 2 protons) (periplasm)
   Hydrogen [cytosol] + 2 H+ [cytosol] + Menaquinone 8 [cytosol] => 2 H+ [periplasm] + Menaquinol 8 [cytosol]
   Genes: (hyaA and hyaB and hyaC) or (hybC and hybB and hybA and SBO_2866)

34. Dimethyl sulfoxide reductase (Demethylmenaquinol 8) (periplasm)
   2-Demethylmenaquinol 8 [cytosol] + Dimethyl sulfoxide [periplasm] => 2-Demethylmenaquinone 8 [cytosol] + Dimethyl sulfide [periplasm] + H2O [periplasm]
   Genes: torZ and torY

35. Glycerol-3-phosphate dehydrogenase (demethylmenaquinone-8), EC 1.1.99.5
   2-Demethylmenaquinone 8 + Glycerol 3-phosphate => 2-Demethylmenaquinol 8 + Dihydroxyacetone phosphate  (cytosol)
   Genes: glpA and glpB and glpC

36. Trimethylamine N-oxide reductase (demethylmenaquinol 8) (periplasm)
   2-Demethylmenaquinol 8 [cytosol] + H+ [periplasm] + Trimethylamine N-oxide [periplasm] => 2-Demethylmenaquinone 8 [cytosol] + H2O [periplasm] + Trimethylamine [periplasm]
   Genes: torZ and torY

37. NADH dehydrogenase (demethylmenaquinone-8 & 3 protons) (periplasm), EC 1.6.5.3
   2-Demethylmenaquinone 8 [cytosol] + 4 H+ [cytosol] + Nicotinamide adenine dinucleotide - reduced [cytosol] => 2-Demethylmenaquinol 8 [cytosol] + 3 H+ [periplasm] + Nicotinamide adenine dinucleotide [cytosol]
   Genes: nuoN and nuoM and nuoL and nuoK and nuoJ and nuoI and nuoH and nuoG and nuoF and nuoE and nuoC and nuoB and nuoA

38. NADH dehydrogenase (demethylmenaquinone-8 & 0 protons)
   2-Demethylmenaquinone 8 + H+ + Nicotinamide adenine dinucleotide - reduced => 2-Demethylmenaquinol 8 + Nicotinamide adenine dinucleotide  (cytosol)
   Genes: ndh

39. NADPH Quinone Reductase (2-Demethylmenaquinone-8)
   2-Demethylmenaquinone 8 + H+ + Nicotinamide adenine dinucleotide phosphate - reduced => 2-Demethylmenaquinol 8 + Nicotinamide adenine dinucleotide phosphate  (cytosol)
   Genes: mdaB

40. Hydrogenase (Demethylmenaquinone-8: 2 protons) (periplasm), EC 1.18.99.1
   2-Demethylmenaquinone 8 [cytosol] + Hydrogen [cytosol] + 2 H+ [cytosol] => 2-Demethylmenaquinol 8 [cytosol] + 2 H+ [periplasm]
   Genes: (hyaA and hyaB and hyaC) or (hybC and hybB and hybA and SBO_2866)